Pathway figure: Possible Mechanistic Pathway
Paper: Nickel-Catalyzed Asymmetric C-Alkylation of Nitroalkanes: Synthesis of Enantioenriched β-Nitroamides. Vijayarajan Devannah, et al. J Am Chem Soc. ;141(21):8436-8440. PMC6547819, SF6
